Schematic presentation of the OPG/RANK/RANKL/TRAF6 pathway in osteoclasts
A genetic variant in osteoprotegerin is associated with progression of joint destruction in rheumatoid arthritis. Rachel Knevel, et al. Arthritis Res Ther. 2014;16(3):R108-R108. PMC4060386, F1

Schematic presentation of the OPG/RANK/RANKL/TRAF6 pathway in osteoclasts. The RANK signaling cascade is initiated upon the binding of RANKL to the extracellular domain of RANK which panes the signal along to TRAF6. The activation of TRAF6 initiates pathways leading to the activation of several transcription factors (among which NFκβ and MAP kinase mediators), which contribute to osteoclast differentiation, activation and survival. OPG is able to prevent the interaction between RANKL and RANK.

Text mining of the figure suggests these Homo sapiens genes: MAPK8, MAPK3, MAPK13, MAPK10, MAPK9, MAPK12, MAPK14, MAPK1, TNFSF11, TNFRSF11A, MAPK11, NFKB1, TNFRSF11B, TRAF6
